Organism: Brassica napus (Rape)

Sub-pathway: CDP-diacylglycerol from sn-glycerol 3-phosphate
Step 2 of 3: 1-acyl-sn-glycerol-3-phosphate acyltransferase BAT2, chloroplastic, gene BAT2, UniProt Q9LLY4, EC 2.3.1.51, 2.3.1.n4
  a fatty acyl-[ACP] + a 1-acyl-sn-glycero-3-phosphate => a 1,2-diacyl-sn-glycero-3-phosphate + holo-[ACP] [RHEA:42296] PMID:10398728
  a 1-acyl-sn-glycero-3-phosphate + an acyl-CoA => a 1,2-diacyl-sn-glycero-3-phosphate + CoA [RHEA:19709] PMID:10398728
  Location: Plastid, chloroplast membrane; Multi-pass membrane protein
  Function: Plastidial enzyme of the prokaryotic glycerol-3-phosphate pathway that converts lysophosphatidic acid (LPA) into phosphatidic acid by incorporating an acyl moiety at position sn-2 (PubMed:10398728). Utilizes palmitoyl-ACP (16:0-ACP) to produce phosphatidic acid containing a saturated group at position sn-2, which is characteristic of lipids synthesized by the prokaryotic pathway (PubMed:10398728). In vitro, can use 16:0-CoA as acyl donor (PubMed:10398728).
  Evidence for the pathway: curator inference
Step 2 of 3: 1-acyl-sn-glycerol-3-phosphate acyltransferase 2, gene LPAT2, UniProt Q9XFW4, EC 2.3.1.51
  a 1-acyl-sn-glycero-3-phosphate + an acyl-CoA = a 1,2-diacyl-sn-glycero-3-phosphate + CoA [RHEA:19709]
  Location: Endoplasmic reticulum membrane; Multi-pass membrane protein

Pathway: CDP-diacylglycerol biosynthesis (phospholipid metabolism) in Brassica napus (Rape).
